MNXR202562: reaction in the MetaNetX namespace

Reaction: reduced [NADPH--hemoprotein reductase] (MNXM1090405) + 2-hexyl-5-heptylresorcinol (MNXM1379567) + O2 (MNXM735438) = oxidized [NADPH--hemoprotein reductase] (MNXM1090406) + 2-hexyl-5-(7-hydroxyheptyl)resorcinol (MNXM1379568) + H2O (WATER)
Not balanced or not checked.
Compounds:
- reduced [NADPH--hemoprotein reductase] (MNXM1090405; rheaG:11964)
- 2-hexyl-5-heptylresorcinol (MNXM1379567; chebi:195468), C19H32O2, charge 0, SMILES CCCCCCCC1=CC(O)=C(CCCCCC)C(O)=C1
- O2 (MNXM735438; chebi:15379), O2, charge 0, SMILES O=O
- oxidized [NADPH--hemoprotein reductase] (MNXM1090406; rheaG:11965)
- 2-hexyl-5-(7-hydroxyheptyl)resorcinol (MNXM1379568; chebi:195469), C19H32O3, charge 0, SMILES CCCCCCC1=C(O)C=C(CCCCCCCO)C=C1O
- H2O (WATER; mnx:WATER), H2O, charge 0, SMILES [H]O[H]

The same reaction in each source database:
- Rhea 76963: 2-hexyl-5-heptylresorcinol + reduced [NADPH--hemoprotein reductase] + O2 = 2-hexyl-5-(7-hydroxyheptyl)resorcinol + oxidized [NADPH--hemoprotein reductase] + H2O + H(+)
